A KEGG ortholog group

[Reactions catalysed]
* UDP-2-acetamido-2,6-dideoxy-beta-L-lyxo-4-hexulose + NADPH + H+ <=> UDP-2-acetamido-2,6-dideoxy-beta-L-talose + NADP+ (R12552)
* UDP-2-acetamido-2,6-dideoxy-beta-L-arabino-hexos-4-ulose <=> UDP-2-acetamido-2,6-dideoxy-beta-L-lyxo-4-hexulose (R12553)

[Pathways]
* O-Antigen nucleotide sugar biosynthesis (map00541)
* Metabolic pathways (map01100)
* Biosynthesis of nucleotide sugars (map01250)

[Modules]
* UDP-L-FucNAc biosynthesis, UDP-GlcNAc => UDP-L-FucNAc (M00923)

[Functional classification]
* Enzymes > 1. Oxidoreductases > 1.1  Acting on the CH-OH group of donors > 1.1.1  With NAD+ or NADP+ as acceptor > 1.1.1.367  this ortholog

The ortholog described above: UDP-2-acetamido-2,6-beta-L-arabino-hexul-4-ose reductase
KEGG ortholog K19068
Symbol: wbjC
EC: 1.1.1.367

[References]
* Kneidinger B et al. Three highly conserved proteins catalyze the conversion of UDP-N-acetyl-D-glucosamine to precursors for the biosynthesis of O antigen in Pseudomonas aeruginosa O11 and capsule in Staphylococcus aureus type 5. Implications for the UDP-N-acetyl-L-fucosamine biosynthetic pathway. J Biol Chem 278:3615-27 (2003) doi:10.1074/jbc.M203867200
